Nitric acid (NF)
KEGG drug D02313
Also called: Nitrate

Properties
- Formula: HNO3
- Exact mass: 62.9956
- Mol weight: 63.01

Efficacy
- Pharmaceutic aid (acidifying agent)

Comment
- Same as: C00244

Cross-references
- CAS: 7697-37-2
- PubChem: 7849372
- ChEBI: 48107
- LigandBox: D02313
- J-GLOBAL: J2.734K
